LINC01204 (Homo sapiens): relations recorded in Comparative Toxicogenomics Database

LINC01204 is affected by aristolochic acid A [PMID 33212167]; sodium arsenite [PMID 29301061, 34032870].